Reaction: a reduced flavin + O2 + sophoradiol = an oxidized flavin + soyasapogenol B + H2O
Not balanced or not checked.
Compounds:
- a reduced flavin (MNXM728238; chebi:62787), C12H11N4O2*, charge 0, SMILES [*]N1C2=CC(C)=C(C)C=C2NC2=C1NC(=O)NC2=O
- O2 (MNXM735438; chebi:15379), O2, charge 0, SMILES O=O
- sophoradiol (MNXM736973; chebi:62458), C30H50O2, charge 0, SMILES CC1(C)C[C@@H](O)[C@]2(C)CC[C@]3(C)C(=CC[C@@H]4[C@@]5(C)CC[C@H](O)C(C)(C)[C@@H]5CC[C@]43C)[C@@H]2C1
- an oxidized flavin (MNXM729100; chebi:60531), C12H8N4O2*, charge -1, SMILES [*]N1C2=CC(C)=C(C)C=C2N=C2C(=O)[N-]C(=O)N=C21
- soyasapogenol B (MNXM731989; chebi:9209), C30H50O3, charge 0, SMILES CC1(C)C[C@@H](O)[C@]2(C)CC[C@]3(C)C(=CC[C@@H]4[C@@]5(C)CC[C@H](O)[C@](C)(CO)[C@@H]5CC[C@]43C)[C@@H]2C1
- H2O (WATER; mnx:WATER), H2O, charge 0, SMILES [H]O[H]

The same reaction in each source database:
- MetaCyc: sophoradiol + a reduced [NADPH-hemoprotein reductase] + dioxygen => soyasapogenol B + an oxidized [NADPH-hemoprotein reductase] + H2O

Names: beta-amyrin 24-hydroxylase
EC numbers: 1.14.14.134 (beta-amyrin 24-hydroxylase)
Source identifiers: MetaCyc RXN-8084
MetaNetX MNXR122129
